6 reactions in ModelSEED biochemistry, ordered through shared intermediates.

1. rxn17395 | 2-hydroxy-6-oxohepta-2,4-dienoate hydrolase | H2O + 2-Hydroxy-6-oxo-hept-2,4-dienoate => Acetate + H+ + 2-keto-4-pentenoate | EC 3.7.1.-; dG'0 -18.5 +/- 0.5 kcal/mol (eQuilibrator)
2. rxn27336 | toluene-3-monooxygenase | NADH + O2 + H+ + Toluol => H2O + NAD + p-Cresol | EC 1.14.13.-
3. rxn20067 | m-cresol-methylcatechol | NADH + O2 + H+ + p-Cresol => H2O + NAD + 4-Methylcatechol | EC 1.14.13.-
4. rxn21500 | RXN-11219.c | O2 + 4-Methylcatechol => H+ + 2-hydroxy-5-methyl-6-oxohexa-2,4-dienoate | EC 1.13.11.2
5. rxn45338 | unnamed reaction | H2O + 2-hydroxy-5-methyl-6-oxohexa-2,4-dienoate => Acetate + H+ + (2Z)-2-hydroxypenta-2,4-dienoate | dG'0 -14.7 +/- 0.7 kcal/mol (eQuilibrator)
6. rxn27337 | TOLUENE-4-MONOOXYGENASE-RXN.c | O2 + Toluol + Donor-H2 <=> H2O + p-Cresol + Acceptor | EC 1.14.13.-

The MetaCyc pathway above is toluene degradation to 2-hydroxypentadienoate (via 4-methylcatechol).
Classes: Toluene Degradation; Aromatic Compound Degradation; Degradation/Utilization/Assimilation
Contained in: toluene degradation II (aerobic) (via 4-methylcatechol); superpathway of aerobic toluene degradation
Contains: toluene degradation to 4-methylphenol